DNA repair/ recombination (part 1 of 2)

Organism: Bacillus subtilis 168
Source: SubtiWiki functional category

Genes and their functions (part 1 of 2):
- adaA (BSU_01810): adaptive response to alkylative DNA damage
   product: trigger enzyme
   reaction: methylphosphotriester deoxyribonucleoside in DNA + L-cysteinyl-[protein] => deoxyribonucleotide in DNA + H+ + S-methyl-L-cysteinyl-[protein] (according to UniProt)
- adaB (BSU_01820): adaptive response to alkylative DNA damage
   product: O6-methylguanine-DNA methyltransferase
   EC: 2.1.1.63
   reaction: 6-O-methyl-2'-deoxyguanosine in DNA + L-cysteinyl-[protein] => 2'-deoxyguanosine in DNA + S-methyl-L-cysteinyl-[protein] (according to UniProt); 4-O-methyl-thymidine in DNA + L-cysteinyl-[protein] => thymidine in DNA + S-methyl-L-cysteinyl-[protein] (according to UniProt)
- addA (BSU_10630): DNA repair/ recombination
   product: ATP-dependent deoxyribonuclease (subunit A))
   reaction: the enzyme is functional as a heterodimer of the addA and addB subunits, that it is a rapid and processive DNA helicase, and that it catalyses DNA unwinding using one single-stranded DNA motor of 3'5' polarity located in the addA subunit [PMID 21071401]; the addB subunit contains a second putative ATP-binding pocket, but this does not contribute to the observed helicase activity and may instead be involved in the recognition of recombination hotspot sequences [PMID 21071401]; ATP + H2O => ADP + H+ + phosphate (according to UniProt)
- addB (BSU_10620): DNA repair/ recombination
   product: ATP-dependent deoxyribonuclease (subunit B))
   reaction: the enzyme is functional as a heterodimer of the addA and addB subunits, that it is a rapid and processive DNA helicase, and that it catalyses DNA unwinding using one single-stranded DNA motor of 3'5' polarity located in the addA subunit [PMID 21071401]; the addB subunit contains a second putative ATP-binding pocket, but this does not contribute to the observed helicase activity and may instead be involved in the recognition of recombination hotspot sequences [PMID 21071401]; ATP + H2O => ADP + H+ + phosphate (according to UniProt)
   cofactors: Fe-S cluster [PMID 29292548]
- alkA (BSU_01800): adaptive response to alkylative DNA damage
   product: DNA-3-methyladenine glycosylase
   EC: 3.2.2.21
   reaction: Hydrolysis of alkylated DNA, releasing 3-methyladenine, 3-methylguanine, 7-methylguanine and 7-methyladenine (according to UniProt)
- bstG (BSU_05630): response to DNA damage
   product: bacillithiol S-transferase, nuclease inhibitor
- dinG (BSU_22400): mitigation of replication stress
   product: ATP-dependent DNA helicase and DNase
   reaction: binds to abasic and RNA base DNA lesions [PMID 37250769]; ATPase activity [PMID 41096947]; degrades ssDNA in 3'⟶5'direction [PMID 41096947]; removes genomic R-loops [PMID 41096947]
   localization: Cytoplasm (Homogeneous) [PMID 16479537]
- dprA (BSU_16110): DNA repair/ recombination
   product: recombination mediator protein
   reaction: binds ssDNA, promotes displacement of ssbA and ssbB from ssDNA [PMID 23779106]; provides recA access to ssDNA during chromosomal transformation (together with recO) [PMID 22373918]; recA-ATP in concert with dprA and ssbA catalyzes DNA strand exchange, with ssbB as an accessory factor [PMID 25138221]; the ssbA-dprA mediator loads recA onto any fragmented linear SPP1 ssDNA [PMID 31876108]; anneals ssbA- or ssbB-coated complementary strands of transfecting SPP1 phage DNA, yielding tailed SPP1 duplex intermediates [PMID 31876108]; dprA, recO or viral single strand annealing G35P protein, may catalyze the annealing of complete linear phage genomes with redundant regions at the ends of the molecule, alone or with the help of an exonuclease, to produce a circular unit-length duplex viral genome ready to initiate replication [PMID 31876108]
   localization: transiently localizes to the cell pole, and co-localizes with the DNA uptake machinery [PMID 17630974]
- exoA (BSU_40880): repair of oxidative DNA damage in spores
   product: apurinic/apyrimidinic endonuclease
   reaction: Exonucleolytic cleavage in the 3'- to 5'-direction to yield nucleoside 5'-phosphates (according to UniProt); binds to 8-oxoG, abasic, and RNA base DNA lesions [PMID 37250769]
   localization: cytoplasm (according to Swiss-Prot)
- fin (BSU_00540): control of sporulation
   product: feedback inhibitor of sigF activity
   reaction: binding of Fin to the ß' subunit of RNA polymerase prevents binding of sigF, and thus sigF-dependent transcription [PMID 28598017]
   localization: localizes diffusely within the forespore compartment of sporangia at both early and late stages of sporulation, cytosolic protein [PMID 21037003]
- hlpB (BSU_10660): rescuing of addA-addB-mediated recombination intermediates
   product: HNH nuclease-like protein
   localization: evenly distributed throughout the cytosol in growing cells [PMID 22984257]; forms a single focus on the nucleoid upon induction of DNA damage [PMID 22984257]
- lexA (BSU_17850): regulation of DNA damage repair
   product: transcriptional repressor of the SOS regulon
   reaction: Represses uvrB, bstG, tagC, recA genes and itself by binding to the 14 bp palindromic sequence 5'-CGAACNNNNGTTCG-3'. In the presence of single-stranded DNA, recA interacts with lexA causing an autocatalytic cleavage which disrupts the DNA-binding part of lexA, leading to derepression of the SOS regulon and eventually DNA repair (according to UniProt); Hydrolysis of Ala-|-Gly bond in repressor LexA (according to UniProt)
- ligD (BSU_13400): non-homologous end joining DNA repair, repair of gapped DNA substrates
   product: DNA repair polymerase/ ligase
   reaction: has inherent polymerization and ligase activities that allow it to fill the short gaps that can arise after realignment of the broken ends and to seal the resulting nicks, contributing to genome stability during the stationary phase and germination; has an intrinsic 5'-2-deoxyribose-5-phosphate (dRP) lyase activity located at the N-terminal ligase domain [PMID 26826709]; ATP + (deoxyribonucleotide)(n)-3'-hydroxyl + 5'-phospho-(deoxyribonucleotide)(m) => (deoxyribonucleotide)(n+m) + AMP + diphosphate (according to UniProt)
- lrpC (BSU_04250): DNA repair/ recombination
   product: DNA-binding and -bending protein
- mfd (BSU_00550): promotes strand-specific DNA repair by displacing
   product: transcription-repair coupling factor
   EC: 3.6.4.-
   reaction: promotes strand-specific DNA repair by displacing RNA polymerase stalled at a nucleotide lesion and directing the (A)BC excinuclease to RNA damage site; is required for roadblock transcription repression by transcription factors with binding sites downstream of the promoter (as for ccpA [PMID 9535092] and codY [PMID 21699902]); required for the processing of genetic damage during sporulation [PMID 24118570]; required for repair of DNA lesions during growth [PMID 32041798]; promotes error-prone DNA repair during stress to promote genetic diversity [PMID 32041798]; couples transcription to nucleotide excision repair (NER) to eliminate DNA distorting lesions during sporulation [PMID 33510358]
   localization: cytoplasm (according to UniProt)
- mutL (BSU_17050): DNA repair
   product: DNA mismatch repair protein, sequence-unspecific endonuclease
   localization: forms foci at midcell position, the frequency of foci increases upon mismatch formation [PMID 21958350]
- mutM (BSU_29080): DNA repair
   product: formamidopyrimidine-DNA glycosidase
   EC: 3.2.2.23
   reaction: binds to abasic and RNA base DNA lesions [PMID 37250769]; Hydrolysis of DNA containing ring-opened 7-methylguanine residues, releasing 2,6-diamino-4-hydroxy-5-(N-methyl)formamidopyrimidine (according to UniProt); The C-O-P bond 3' to the apurinic or apyrimidinic site in DNA is broken by a beta-elimination reaction, leaving a 3'-terminal unsaturated sugar and a product with a terminal 5'-phosphate (according to UniProt)
   localization: cytoplasm (according to Swiss-Prot)
- mutS (BSU_17040): DNA repair
   product: mismatch recognition protein
   reaction: MutS recognizes mismatches in the DNA and recruits mutL to the site of mismatch recognition; assists DNA strand exchange by facilitating recA disassembly, and indirectly re-engagement with the homologous 5'-end of the linear duplex [PMID 30814990]; modulates bidirectional recA-mediated integration of divergent sequences [PMID 30814990]
   localization: forms foci at midcell position, the frequency of foci increases upon mismatch formation [PMID 21958350]; replication-active region of the DNA, via dnaN [PMID 23228104]; MutS dynamics are heterogeneous in cells, with one MutS population exploring the nucleoid rapidly, while another MutS population moves to and transiently dwells at the replisome region, even in the absence of appreciable mismatch formation [PMID 26575623]
- mutT (BSU_04330): DNA repair, protection against oxidative stress
   product: antimutator protein
   reaction: 8-oxo-dGTP + H2O => 8-oxo-dGMP + diphosphate + H+ (according to UniProt)
   cofactors: Mn2+ [PMID 31740579]
- mutY (BSU_08630): DNA repair
   product: A/G-specific adenine glycosylase
   EC: 3.2.2.-
   reaction: releases adenines from 8-oxo-G:A mismatches; binds to 8-oxoG DNA lesions [PMID 37250769]; Hydrolyzes free adenine bases from 7,8-dihydro-8-oxoguanine:adenine mismatched double-stranded DNA, leaving an apurinic site (according to UniProt)
   cofactors: Fe-S cluster [PMID 29292548]
- nfo (BSU_25130): repair of oxidative DNA damage in spores
   product: type IV apurinic/apyrimidinic endonuclease
   reaction: Endonucleolytic cleavage to 5'-phosphooligonucleotide end-products (according to UniProt); binds to 8-oxoG, abasic, and RNA base DNA lesions [PMID 37250769]
- nth (BSU_22340): DNA repair
   product: endonuclease III
   reaction: The C-O-P bond 3' to the apurinic or apyrimidinic site in DNA is broken by a beta-elimination reaction, leaving a 3'-terminal unsaturated sugar and a product with a terminal 5'-phosphate (according to UniProt)
   cofactors: Fe-S cluster [PMID 29292548]
   effectors: activity is stimulated by untwisting of the DNA (by dnaD, hbs, or yonN) [PMID 21954439]
- ogt (BSU_13540): DNA repair
   product: O6-methylguanine DNA alkyltransferase
   EC: 2.1.1.63
   reaction: 6-O-methyl-2'-deoxyguanosine in DNA + L-cysteinyl-[protein] => 2'-deoxyguanosine in DNA + S-methyl-L-cysteinyl-[protein] (according to UniProt); 4-O-methyl-thymidine in DNA + L-cysteinyl-[protein] => thymidine in DNA + S-methyl-L-cysteinyl-[protein] (according to UniProt)
- pcrA (BSU_06610): coupling of DNA replication, transcription, recombination and segregation
   product: ATP-dependent DNA helicase
   reaction: coupling of DNA replication, transcription, recombination and segregation [PMID 32793628]; PcrA anchors itself to the template duplex using the 2B subdomain and reels in the lagging strand, extruding a single-stranded loop [PMID 20723756]; dismantles recA filaments [PMID 20723756]; ATP + H2O => ADP + H+ + phosphate (according to UniProt); preferentially unwinds ssDNA in the 3′→ 5′ direction [PMID 33920686]; unwinds DNA-RNA hybrids [PMID 33920686]
   effectors: unwinding of the double-stranded ICEBs1 DNA is stimulated by HelP [PMID 23326247]; helicase activity is stimulated by interaction with RNA polymerase [PMID 24147116]
   essential: yes
- pnpA (BSU_16690): DNA repair, competence development, RNA degradation
   product: polynucleotide phosphorylase (PNPase)
   EC: 2.7.7.8
   reaction: 3'-5' exoribonuclease, RNase; PNPase degrades the trp mRNA from RNA-TRAP complex; degradation of the slrA mRNA from the 3' end, through the rho-dependent terminator [PMID 26857544]; involved in double-strand break (DSB) repair via homologous recombination (HR) or non-homologous end-joining (NHEJ) [PMID 21859751]; degrades ssDNA (3' - 5') (stimulated by recA, inhibited by ssbA) [PMID 21859751]; can polymerize ssDNA at a free 3' OH end, stimulated by recN [PMID 21859751]; phosphate + RNA(n+1) => ribonucleoside 5'-diphosphate + RNA(n) (according to UniProt)
   localization: cytoplasm (homogeneous) [PMID 27708634]
- polA (BSU_29090): DNA replication
   product: DNA polymerase I
   EC: 2.7.7.7
   reaction: has DNA polymerase and 5'-3' exonuclease activity, but no 3'-5' exonuclease activity [PMID 16045613]; maturation of Okazaki fragments (together with RNase HIII) [PMID 30670546]; 2'-deoxyribonucleoside 5'-triphosphate + DNA(n) => diphosphate + DNA(n+1) (according to UniProt)
   localization: recruited to replication forks after induction of DNA damage [PMID 31251806]; recruited to the replication forks [PMID 39195267]
- polX (BSU_28590): DNA repair
   product: DNA polymerase X
   EC: 2.7.7.7
   reaction: template-dependent DNA polymerase, fills single nucleotide gaps [PMID 18938175]; has intrinsic 3'-5' exonuclease activity for resecting unannealed 3'-termini in gapped DNA substrates [PMID 18776221]; has intrinsic apurinic/apyrimidinic (AP) endonuclease activity [PMID 20974932]; 2'-deoxyribonucleoside 5'-triphosphate + DNA(n) => diphosphate + DNA(n+1) (according to UniProt)
- polY1 (BSU_23870): generation of mutations in stationary phase
   product: translesion synthesis (TLS-) DNA polymerase Y1
   EC: 2.7.7.7
   reaction: 2'-deoxyribonucleoside 5'-triphosphate + DNA(n) => diphosphate + DNA(n+1) (according to UniProt); required for Cr(VI)-induced mutagenesis [PMID 30745368]
   localization: cytoplasm, moderately enriched near sites of replication during normal growth [PMID 39051562]
- polY2 (BSU_23710): UV-targeted mutagenesis
   product: translesion synthesis (TLS-) DNA polymerase Y2
   reaction: 2'-deoxyribonucleoside 5'-triphosphate + DNA(n) => diphosphate + DNA(n+1) (according to UniProt); required for Cr(VI)-induced mutagenesis [PMID 30745368]
- radA (BSU_00870): homologous recombination, control of c-di-AMP formation, co-ordination of responses to replicative stress and genetic recombination
   product: branch migration transferase, 6-O-methylguanine-DNA methyltransferase
   reaction: reduces the activity of disA [PMID 23760274]; binds ssDNA and Holliday junctions (preferentially over dsDNA) [PMID 30877841]; promotes recA-mediated DNA strand exchange [PMID 30877841]; ATPase and 5' => 3' DNA helicase activity [PMID 30877841]; unwinds forked DNA in the 5′→3′ direction [PMID 31350886]
   localization: cytoplasm (according to UniProt)
- radC (BSU_28040): DNA repair
   product: probable DNA repair protein
   modification: phosphorylated on Arg-59 [PMID 22517742]
   localization: cytoplasm (Homogeneous) [PMID 16479537]
- recA (BSU_16940): DNA repair/ recombination
   product: multifunctional protein involved in homologous recombination and DNA repair (lexA-autocleavage)
   reaction: RecA stimulates ssDNA phosphorylase activity of pnpA [PMID 21859751]; RecA-ATP in concert with dprA and ssbA catalyzes DNA strand exchange, with ssbB as an accessory factor [PMID 25138221]; RecA-dATP catalyzes strand exchange even in the absence of the accessory factors [PMID 25138221]; protects sporulating cells from DNA damage [PMID 26930481]; contributes to transfection with naked phage DNA [PMID 31876108]; recA polymerized on tailed SPP1 duplex intermediates invades a homologous region in another incomplete molecule, and in concert with recD2 helicase, reconstitutes a complete linear phage genome with redundant regions at the ends of the molecule [PMID 31876108]
   effectors: recO and dprA provide recA access to ssDNA during chromosomal transformation [PMID 22373918]; interaction with disA inhibits recA filament growth and recA-mediated DNA strand exchange [PMID 30916351]
   modification: phosphorylated on Arg-58 [PMID 22517742]; phosphorylated on Ser-2 [PMID 20509597] by yabT [PMID 23634894]
   localization: colocalizes to the replisome in response to endogenous and exogenous DNA damage and in response to damage-independent fork arrest (formation of DNA repair centers), repair center formation depends on recO and recR, and is facilitated by recF and ssbA [PMID 24891441]; Nucleoid (Mid-cell) [PMID 16479537]; localizes to one cell pole [PMID 21278288]; co-localizes with the DNA uptake machinery [PMID 17630974]; forms a transient, mobile focus associated with the chromosome during spore development [PMID 23634894]
- recF (BSU_00040): DNA repair/ recombination
   product: promoter of recA DNA repair center assembly
   reaction: increases the efficiency of recA DNA repair center assembly [PMID 24891441]
   localization: cytoplasm (according to Swiss-Prot)
- recG (BSU_15870): DNA repair and chromosomal segregation
   product: ATP-dependent DNA helicase, branch migration translocase
   reaction: binds and unwinds Holliday junction DNA [PMID 24770420]; ATP + H2O => ADP + H+ + phosphate (according to UniProt)
   effectors: recG-mediated fork reversal and fork restoration are limited by disA [PMID 34073022]
   localization: associated with the replisome [PMID 17853894]
- recN (BSU_24240): DNA repair and genetic recombination
   product: DNA integrity scanning protein
   reaction: RecN stimulates polymerizing activity of pnpA [PMID 21859751]
   localization: nucleoid (multiple) [PMID 16479537]; evenly distributed in growing cells [PMID 21859751]; upon DNA damage, recN forms a single focus per nucleoid [PMID 21859751], recruitment is affected by the presence of fumarase and depends on recA and addA-addB-mediated end resection [PMID 34339298, 29140245]
- recO (BSU_25280): DNA repair/ recombination
   product: mediator of recA binding to ssDNA
   reaction: provides recA access to ssDNA during chromosomal transformation (together with dprA) [PMID 22373918]; catalyzes annealing of ssbA or ssbA/ssbB coated ssDNAs to allow the formation of DNA duplexes with tails during plasmid transformation [PMID 22373918]; required for the formation of recA DNA repair centers (together with recR) [PMID 24891441]; anneals ssbA- or ssbB-coated complementary strands of transfecting SPP1 phage DNA, yielding tailed SPP1 duplex intermediates [PMID 31876108]; dprA, recO or viral single strand annealing G35P protein, may catalyze the annealing of complete linear phage genomes with redundant regions at the ends of the molecule, alone or with the help of an exonuclease, to produce a circular unit-length duplex viral genome ready to initiate replication [PMID 31876108]
   localization: cytoplasm (according to Swiss-Prot); localizes to the DNA entry pole during transformation [PMID 22373918]
- recR (BSU_00210): DNA repair/ recombination
   product: formation of recA DNA repair centers
   reaction: required for the formation of recA DNA repair centers (together with recO) [PMID 24891441]
   localization: cytoplasm (homogeneous) [PMID 16479537]
- recS (BSU_23020): replication reactivation pathway
   product: ATP-dependent DNA helicase
   reaction: ATP + H2O => ADP + H+ + phosphate (according to UniProt)
   localization: cytoplasm (according to UniProt)
- recU (BSU_22310): DNA repair/ recombination and chromosome segregation
   product: Holliday junction resolvase
   reaction: binds Holliday junctions with high affinity [PMID 24770420]; inhibits recA filament growth, facilitates recA disassembly from preformed filaments [PMID 30050509]; endonucleolytic cleavage at a junction such as a reciprocal single-stranded crossover between two homologous DNA duplexes (Holliday junction) (according to UniProt); promotes a net recA disassembly from viral ssDNAs not homologous to the host genome [PMID 31876108]
   effectors: recU-mediated Holliday junction resolution is stimulated by ruvB-ATP [PMID 24770420]; disA [PMID 34768753]
- rppH (BSU_30630): DNA repair, RNA degradation
   product: 8-oxo-dGTPase (antimutator), RNA pyrophosphohydrolase
   reaction: removal of pyrophosphate from the 5' end of mRNAs to make RNA accessible for degradation by RNases [PMID 21925382]; RppH requires at least two unpaired nucleotides at the 5' end of its RNA substrates and prefers three or more. The second of these 5'-terminal nucleotides must be G, whereas a less strict preference for a purine is evident at the third position, and A is slightly favored over G at the first position [PMID 23610425, 23610407]; decapping of NAD-capped RNAs [PMID 30110644]; 8-oxo-dGTP + H2O => 8-oxo-dGMP + diphosphate + H+ (according to UniProt)
- ruvA (BSU_27740): DNA repair/ recombination
   product: Holliday junction DNA helicase
   reaction: inhibits resolution of Holliday junctions by recU-ruvB [PMID 24770420]; ATP + H2O => ADP + H+ + phosphate (according to UniProt)
   effectors: disA [PMID 34768753]; Interactions; part of the ruvA-ruvB-recU resolvasome [PMID 24770420]
- ruvB (BSU_27730): DNA repair/ recombination
   product: Holliday junction DNA helicase
   reaction: ruvB-ATP stimulates recU-mediated Holliday junction resolution [PMID 24770420]; ATP + H2O => ADP + H+ + phosphate (according to UniProt)
   effectors: disA [PMID 34768753]; Interactions; part of the ruvA-ruvB-recU resolvasome [PMID 24770420]
   localization: cytoplasm (according to Swiss-Prot)
- sbcC (BSU_10650): DNA inter-strand cross-link repair
   product: DNA exonuclease
   localization: Nucleoid (Mid-cell) [PMID 16479537]
- sbcD (BSU_10640): unknown
   product: exonuclease SbcD homolog
   localization: Cytoplasm (Homogeneous) [PMID 16479537]
- sbcE (BSU_09920): DNA double-strand break repair and competence
   product: SMC-like protein
   localization: Membrane-proximal (Spotty) [PMID 16479537]
- splA (BSU_13920): regulation of the splA-splB operon
   product: transcriptional regulator
- splB (BSU_13930): protection of spore DNA against photodamage
   product: spore photoproduct lyase
   reaction: repairs a special thymine dimer (5-thyminyl-5,6-dihydrothymine), which is commonly called spore photoproduct at the early germination phase; (5R)-5,6-dihydro-5-(thymidin-7-yl)thymidine in DNA => thymidine dimer in DNA (according to UniProt)
   cofactors: Fe-S cluster [PMID 29292548]; uses the [4Fe-4S] cluster to reduce SAM
- ssbA (BSU_40900): DNA replication, DNA repair/ recombination
   product: single-strand DNA-binding protein
   reaction: SsbA inhibits ssDNA phosphorylase activity of pnpA [PMID 21859751]; SsbA co-assembles onto ssbB-coated ssDNA [PMID 22373918]; important for recA DNA repair center assembly by recruiting recO and recR to the replisome [PMID 24891441]; recA-ATP in concert with dprA and ssbA catalyzes DNA strand exchange, with ssbB as an accessory factor [PMID 25138221]; inhibits stable recA nucleation and polymerization on ssDNA [PMID 28911099]; the ssbA-dprA mediator loads recA onto any fragmented linear SPP1 ssDNA[PMID 31876108]
   effectors: Phosphorylation of Ssb increases binding to single-stranded DNA in vitro almost 200-fold [PMID 16549871]
   modification: phosphorylated on Arg-76 [PMID 22517742]; phosphorylated on Tyr-82 by ptkA, dephosphorylated by ptpZ [PMID 16549871]
   localization: forms foci [PMID 21958350]; Nucleoid (Mid-cell) [PMID 16479537]
   essential: yes
- ssbB (BSU_36310): required for efficient genetic transformation
   product: single-strand DNA-binding protein
   reaction: binds and protects internalized foreign ssDNA [PMID 22373918]; RecA-ATP in concert with dprA and ssbA catalyzes DNA strand exchange, with ssbB as an accessory factor [PMID 25138221]
   effectors: phosphorylation strongly increases DNA-binding activity [PMID 16549871]
   modification: phosphorylated on Arg-55 [PMID 22517742]; phosphorylated on Tyr by ptkA, dephosphorylated by ptpZ [PMID 16549871]
   localization: localizes to cell poles in competent cells [PMID 16009133]; localizes to the DNA entry pole during transformation [PMID 22373918]; transiently localizes to the cell pole, and co-localizes with the DNA uptake machinery [PMID 17630974]
- ung (BSU_37970): DNA repair
   product: uracil-DNA glycosylase
   reaction: removes uracil preferentially from single-stranded DNA over double-stranded DNA, exhibiting higher preference for U:G than U:A mismatches [PMID 21542855]
   localization: cytoplasm (according to Swiss-Prot)
- uvrA (BSU_35160): DNA repair after UV damage
   product: excinuclease ABC (subunit A)
   localization: cytoplasm (according to Swiss-Prot)
- uvrB (BSU_35170): DNA repair after UV damage
   product: excinuclease ABC (subunit B)
   localization: cytoplasm (according to Swiss-Prot)
- uvrC (BSU_28490): DNA repair after UV damage
   product: excinuclease ABC (subunit C)
- uvrX (BSU_21500): DNA repair after UV damage
   product: UV-damage repair protein
- ykoV (BSU_13410): non-homologous end joining DNA repair, repair of gapped DNA substrates
   product: DNA-end-binding protein Ku
   reaction: stimulation of ligD non-homologous end-joining activity [PMID 23691176, 26961308]; binds at the DNA double-strand breaks and recruits the ligase LigD to seal the break [PMID 15778718, 16518468]
   localization: associates with the nucleoid during germination [PMID 16497325]
- ywjD (BSU_37200): protection of developing and dormant spores against UV DNA damage
   product: UV-damage-endonuclease
- ywqL (BSU_36170): DNA excision repair
   product: endonuclease V
   reaction: Endonucleolytic cleavage at apurinic or apyrimidinic sites to products with a 5'-phosphate (according to UniProt); in vitro endonuclease activity against double-stranded DNAs containing a single uracil (U), hypoxanthine (Hx), xanthine (X) or an AP site [PMID 30726292]; catalyzes a single strand break at the second phosphodiester bond towards the 3'-end of the U and AP lesions [PMID 30726292]
   localization: cytoplasm (according to Swiss-Prot)
- spoIVCA (BSU_25770): excision of the Skin element, creation of the sigK gene
   product: site-specific DNA recombinase
- sprA (BSU_21660): excision of the SP-beta prophage
   product: SP-beta prophage site-specific recombination factor A
- sprB (BSU_19820): excision of SP-beta prophage
   product: recombination directionality factor for the excision of the SP-beta prophage
- exoA (BSU_40880): repair of oxidative DNA damage in spores
   product: apurinic/apyrimidinic endonuclease
   reaction: Exonucleolytic cleavage in the 3'- to 5'-direction to yield nucleoside 5'-phosphates (according to UniProt); binds to 8-oxoG, abasic, and RNA base DNA lesions [PMID 37250769]
   localization: cytoplasm (according to Swiss-Prot)
- nfo (BSU_25130): repair of oxidative DNA damage in spores
   product: type IV apurinic/apyrimidinic endonuclease
   reaction: Endonucleolytic cleavage to 5'-phosphooligonucleotide end-products (according to UniProt); binds to 8-oxoG, abasic, and RNA base DNA lesions [PMID 37250769]
- nth (BSU_22340): DNA repair
   product: endonuclease III
   reaction: The C-O-P bond 3' to the apurinic or apyrimidinic site in DNA is broken by a beta-elimination reaction, leaving a 3'-terminal unsaturated sugar and a product with a terminal 5'-phosphate (according to UniProt)
   cofactors: Fe-S cluster [PMID 29292548]
   effectors: activity is stimulated by untwisting of the DNA (by dnaD, hbs, or yonN) [PMID 21954439]
- ligD (BSU_13400): non-homologous end joining DNA repair, repair of gapped DNA substrates
   product: DNA repair polymerase/ ligase
   reaction: has inherent polymerization and ligase activities that allow it to fill the short gaps that can arise after realignment of the broken ends and to seal the resulting nicks, contributing to genome stability during the stationary phase and germination; has an intrinsic 5'-2-deoxyribose-5-phosphate (dRP) lyase activity located at the N-terminal ligase domain [PMID 26826709]; ATP + (deoxyribonucleotide)(n)-3'-hydroxyl + 5'-phospho-(deoxyribonucleotide)(m) => (deoxyribonucleotide)(n+m) + AMP + diphosphate (according to UniProt)
- ykoV (BSU_13410): non-homologous end joining DNA repair, repair of gapped DNA substrates
   product: DNA-end-binding protein Ku
   reaction: stimulation of ligD non-homologous end-joining activity [PMID 23691176, 26961308]; binds at the DNA double-strand breaks and recruits the ligase LigD to seal the break [PMID 15778718, 16518468]
   localization: associates with the nucleoid during germination [PMID 16497325]
- recU (BSU_22310): DNA repair/ recombination and chromosome segregation
   product: Holliday junction resolvase
   reaction: binds Holliday junctions with high affinity [PMID 24770420]; inhibits recA filament growth, facilitates recA disassembly from preformed filaments [PMID 30050509]; endonucleolytic cleavage at a junction such as a reciprocal single-stranded crossover between two homologous DNA duplexes (Holliday junction) (according to UniProt); promotes a net recA disassembly from viral ssDNAs not homologous to the host genome [PMID 31876108]
   effectors: recU-mediated Holliday junction resolution is stimulated by ruvB-ATP [PMID 24770420]; disA [PMID 34768753]

Parent categories: Information processing > Genetics

Sub-categories: Double strand breaks repair; Mismatch repair (MMR); A/P endonucleases; Spore-encoded non-homologous end joining system; Oxidized guanine (GO) DNA repair system; Other proteins
